Left side:
- 3-dehydro-6-deoxo-28-norteasterone: CHEBI:188989; formula C27H46O3, charge 0; SMILES CC(C)C[C@@H](O)[C@H](O)[C@@H](C)[C@H]1CC[C@H]2[C@@H]3CC[C@H]4CC(=O)CC[C@]4(C)[C@H]3CC[C@]12C
- 2 x reduced [NADPH--hemoprotein reductase]: GENERIC:11964; reactive part FMNH2 (CHEBI:57618)
- 2 x O2 [dioxygen]: CHEBI:15379; formula O2, charge 0; SMILES O=O
Right side:
- 6-dehydro-28-norteasterone: CHEBI:188991; formula C27H44O4, charge 0; SMILES CC(C)C[C@@H](O)[C@H](O)[C@@H](C)[C@H]1CC[C@H]2[C@@H]3CC(=O)[C@H]4CC(=O)CC[C@]4(C)[C@H]3CC[C@]12C
- 2 x oxidized [NADPH--hemoprotein reductase]: GENERIC:11965; reactive part FMN (CHEBI:58210)
- 2 x H(+) [hydron]: CHEBI:15378; formula H, charge 1; SMILES [H+]
- 3 x H2O [water]: CHEBI:15377; formula H2O, charge 0; SMILES O
Reaction SMILES (left to right): [H][C@@]12CC[C@]3([H])[C@]([H])(CC[C@@]4(C)[C@@]3([H])CC[C@]4([H])[C@H](C)[C@@H](O)[C@H](O)CC(C)C)[C@@]1(C)CCC(=O)C2.CC1=C(C)C=C2C(=C1)NC1=C(NC(=O)NC1=O)N2C[C@H](O)[C@H](O)[C@H](O)COP(=O)([O-])[O-].CC1=C(C)C=C2C(=C1)NC1=C(NC(=O)NC1=O)N2C[C@H](O)[C@H](O)[C@H](O)COP(=O)([O-])[O-].O=O.O=O>>[H][C@@]12CC(=O)[C@@]3([H])CC(=O)CC[C@]3(C)[C@@]1([H])CC[C@@]1(C)[C@@]2([H])CC[C@]1([H])[C@H](C)[C@@H](O)[C@H](O)CC(C)C.CC1=C(C)C=C2C(=C1)/N=C1/C(=O)[N-]C(=O)N=C1N2C[C@H](O)[C@H](O)[C@H](O)COP(=O)([O-])[O-].CC1=C(C)C=C2C(=C1)/N=C1/C(=O)[N-]C(=O)N=C1N2C[C@H](O)[C@H](O)[C@H](O)COP(=O)([O-])[O-].[H]O[H].[H]O[H].[H]O[H].[H+].[H+]
Status: approved, chemically balanced.

Enzymes curated in Swiss-Prot (1 proteins, 1 organisms):
- Arabidopsis thaliana (Mouse-ear cress): CYP85A2, Cytochrome P450 85A2 (Q940V4; physiological direction left-to-right; experimental; PMID:11402205)

Literature: PMID:22170941

These participants make up RHEA:70123: 3-dehydro-6-deoxo-28-norteasterone + 2 reduced [NADPH--hemoprotein reductase] + 2 O2 = 6-dehydro-28-norteasterone + 2 oxidized [NADPH--hemoprotein reductase] + 3 H2O + 2 H(+)
Comment: Multi-step reaction: RHEA:70127 and RHEA:70131
